Organism: Rhizobium meliloti (strain 1021) (Ensifer meliloti) (Sinorhizobium meliloti)

Sub-pathway: isopentenyl diphosphate from 1-deoxy-D-xylulose 5-phosphate
Step 1 of 6: 1-deoxy-D-xylulose 5-phosphate reductoisomerase, gene dxr (R02988), UniProt Q92LP6, EC 1.1.1.267
  1-deoxy-D-xylulose 5-phosphate + NADPH + H(+) => 2-C-methyl-D-erythritol 4-phosphate + NADP(+) [RHEA:13717]
  Cofactors: Mg(2+), Mn(2+)
  Evidence for the pathway: by sequence model
Step 2 of 6: Bifunctional enzyme IspD/IspF, gene ispDF (R01456), UniProt Q92Q90, EC 2.7.7.60, 4.6.1.12
  2-C-methyl-D-erythritol 4-phosphate + CTP + H(+) = 4-CDP-2-C-methyl-D-erythritol + diphosphate [RHEA:13429]
  4-CDP-2-C-methyl-D-erythritol 2-phosphate = 2-C-methyl-D-erythritol 2,4-cyclic diphosphate + CMP [RHEA:23864]
  Cofactors: a divalent metal cation
  Function: Bifunctional enzyme that catalyzes the formation of 4-diphosphocytidyl-2-C-methyl-D-erythritol from CTP and 2-C-methyl-D-erythritol 4-phosphate (MEP) (IspD), and catalyzes the conversion of 4-diphosphocytidyl-2-C-methyl-D-erythritol 2-phosphate (CDP-ME2P) to 2-C-methyl-D-erythritol 2,4-cyclodiphosphate (ME-CPP) with a corresponding release of cytidine 5-monophosphate (CMP) (IspF).
  Evidence for the pathway: by sequence model
Step 3 of 6: 4-diphosphocytidyl-2-C-methyl-D-erythritol kinase, gene ispE (R00844), UniProt Q92RM1, EC 2.7.1.148
  4-CDP-2-C-methyl-D-erythritol + ATP = 4-CDP-2-C-methyl-D-erythritol 2-phosphate + ADP + H(+) [RHEA:18437]
  Evidence for the pathway: by sequence model
Step 4 of 6: Bifunctional enzyme IspD/IspF, gene ispDF (R01456), UniProt Q92Q90, EC 2.7.7.60, 4.6.1.12
  2-C-methyl-D-erythritol 4-phosphate + CTP + H(+) = 4-CDP-2-C-methyl-D-erythritol + diphosphate [RHEA:13429]
  4-CDP-2-C-methyl-D-erythritol 2-phosphate = 2-C-methyl-D-erythritol 2,4-cyclic diphosphate + CMP [RHEA:23864]
  Cofactors: a divalent metal cation
  Function: Bifunctional enzyme that catalyzes the formation of 4-diphosphocytidyl-2-C-methyl-D-erythritol from CTP and 2-C-methyl-D-erythritol 4-phosphate (MEP) (IspD), and catalyzes the conversion of 4-diphosphocytidyl-2-C-methyl-D-erythritol 2-phosphate (CDP-ME2P) to 2-C-methyl-D-erythritol 2,4-cyclodiphosphate (ME-CPP) with a corresponding release of cytidine 5-monophosphate (CMP) (IspF).
  Evidence for the pathway: by sequence model
Step 5 of 6: 4-hydroxy-3-methylbut-2-en-1-yl diphosphate synthase (flavodoxin), gene ispG (R03271), UniProt Q92L19, EC 1.17.7.3
  (2E)-4-hydroxy-3-methylbut-2-enyl diphosphate + oxidized [flavodoxin] + H2O + 2 H(+) = 2-C-methyl-D-erythritol 2,4-cyclic diphosphate + reduced [flavodoxin] [RHEA:43604]
  Cofactors: [4Fe-4S] cluster
  Function: Converts 2C-methyl-D-erythritol 2,4-cyclodiphosphate (ME-2,4cPP) into 1-hydroxy-2-methyl-2-(E)-butenyl 4-diphosphate.
  Evidence for the pathway: by sequence model
Step 6 of 6: 4-hydroxy-3-methylbut-2-enyl diphosphate reductase, gene ispH (R00912), UniProt Q92RG2, EC 1.17.7.4
  isopentenyl diphosphate + 2 oxidized [2Fe-2S]-[ferredoxin] + H2O = (2E)-4-hydroxy-3-methylbut-2-enyl diphosphate + 2 reduced [2Fe-2S]-[ferredoxin] + 2 H(+) [RHEA:24488]
  dimethylallyl diphosphate + 2 oxidized [2Fe-2S]-[ferredoxin] + H2O = (2E)-4-hydroxy-3-methylbut-2-enyl diphosphate + 2 reduced [2Fe-2S]-[ferredoxin] + 2 H(+) [RHEA:24825]
  Cofactors: [4Fe-4S] cluster
  Function: Catalyzes the conversion of 1-hydroxy-2-methyl-2-(E)-butenyl 4-diphosphate (HMBPP) into a mixture of isopentenyl diphosphate (IPP) and dimethylallyl diphosphate (DMAPP). Acts in the terminal step of the DOXP/MEP pathway for isoprenoid precursor biosynthesis.
  Evidence for the pathway: by sequence model

Pathway: isopentenyl diphosphate biosynthesis via DXP pathway (isoprenoid biosynthesis) in Rhizobium meliloti (strain 1021) (Ensifer meliloti) (Sinorhizobium meliloti).
